Possible Homo sapiens genes, matched automatically to the figure's text: NLRP3, STS, PYCARD, GABPA, NFE2L2, HMOX1, IL18, HSPA5, DDIT3, BAX

Caption: Schematic illustration of the protective effects of naringenin on renal I/R injury.
Paper: Naringenin Alleviates Renal Ischemia Reperfusion Injury by Suppressing ER Stress-Induced Pyroptosis and Apoptosis through Activating Nrf2/HO-1 Signaling Pathway. Banghua Zhang, et al. Oxid Med Cell Longev. 2022;2022:5992436. PMC9576412, F9
Pathway figure: Naringenin Alleviates Renal Ischemia Reperfusion Injury by Suppressing ER Stress-Induced Pyroptosis and Apoptosis through Activating Nrf2/HO-1 Signaling Pathway
